Equation: sophoradiol + reduced [NADPH--hemoprotein reductase] + O2 = soyasapogenol B + oxidized [NADPH--hemoprotein reductase] + H2O + H(+)
Left side:
- sophoradiol: CHEBI:62458; formula C30H50O2, charge 0; SMILES CC1(C)C[C@@H](O)[C@]2(C)CC[C@]3(C)C(=CC[C@@H]4[C@@]5(C)CC[C@H](O)C(C)(C)[C@@H]5CC[C@]43C)[C@@H]2C1
- reduced [NADPH--hemoprotein reductase]: GENERIC:11964; reactive part FMNH2 (CHEBI:57618)
- O2 [dioxygen]: CHEBI:15379; formula O2, charge 0; SMILES O=O
Right side:
- soyasapogenol B: CHEBI:9209; formula C30H50O3, charge 0; SMILES CC1(C)C[C@@H](O)[C@]2(C)CC[C@]3(C)C(=CC[C@@H]4[C@@]5(C)CC[C@H](O)[C@](C)(CO)[C@@H]5CC[C@]43C)[C@@H]2C1
- oxidized [NADPH--hemoprotein reductase]: GENERIC:11965; reactive part FMN (CHEBI:58210)
- H2O [water]: CHEBI:15377; formula H2O, charge 0; SMILES O
- H(+) [hydron]: CHEBI:15378; formula H, charge 1; SMILES [H+]
Reaction SMILES (left to right): [H][C@]12CC=C3[C@]4([H])CC(C)(C)C[C@@H](O)[C@]4(C)CC[C@@]3(C)[C@]1(C)CC[C@@]1([H])C(C)(C)[C@@H](O)CC[C@]21C.CC1=C(C)C=C2C(=C1)NC1=C(NC(=O)NC1=O)N2C[C@H](O)[C@H](O)[C@H](O)COP(=O)([O-])[O-].O=O>>[H][C@]12C/C=C3/[C@]4([H])CC(C)(C)C[C@@H](O)[C@]4(C)CC[C@@]3(C)[C@]1(C)CC[C@]1([H])[C@]2(C)CC[C@H](O)[C@]1(C)CO.CC1=C(C)C=C2C(=C1)/N=C1/C(=O)[N-]C(=O)N=C1N2C[C@H](O)[C@H](O)[C@H](O)COP(=O)([O-])[O-].[H]O[H].[H+]
Status: approved, chemically balanced.

Enzymes curated in Swiss-Prot (1 proteins, 1 organisms):
- Glycine max (Soybean) (Glycine hispida): CYP93E1 (Q9XHC6; experimental; PMID:16478469)

Literature: PMID:16478469

Enzyme classification: EC 1.14.14.134, beta-amyrin 24-hydroxylase
Cross-references: MetaCyc RXN-8084; KEGG R09605
Rhea entry RHEA:30995.
